Curated chemical-gene interactions, Comparative Toxicogenomics Database
Organism: Mus musculus

The compound results in increased expression of protein:
- Alpl, Bglap, Bmp2, Ccnd1, Ctnnb1, Myc, Runx2, Spp1, Tnfrsf11b (PMID 28106392)

The compound results in increased expression of mRNA:
- Alpl, Bmp2, Runx2, Spp1, Tnfrsf11b (PMID 28106392)

The compound results in decreased secretion of protein:
- Il1b, Il6, Tnf, Tnfsf11 (PMID 35948905)

The compound results in decreased expression of mRNA:
- Bglap, Tnfsf11 (PMID 28106392)

The compound results in decreased expression of protein:
- Dkk1, Tnfsf11 (PMID 28106392)

The compound results in decreased phosphorylation of protein:
- Ctnnb1 (PMID 28106392)

The compound affects the expression of mRNA:
- Gdnf (PMID 22192054)

The compound results in increased secretion of protein:
- Tnfrsf11b (PMID 35948905)

Interactions in context:
- the compound inhibits the reaction [TNFSF11 protein results in increased expression of ACP5 mRNA] (PMID 26308264, 35948905)
- the compound inhibits the reaction [TNFSF11 protein results in increased expression of ACP5 protein] (PMID 28106392)
- the compound inhibits the reaction [AGT protein alternative form results in decreased expression of BCL2 protein] (PMID 34486189)
- the compound inhibits the reaction [AGT protein alternative form results in decreased expression of CLDN5 protein] (PMID 34486189)
- the compound inhibits the reaction [AGT protein alternative form results in decreased expression of F11R protein] (PMID 34486189)
- the compound inhibits the reaction [AGT protein alternative form results in decreased expression of MFSD2A protein] (PMID 34486189)
- the compound inhibits the reaction [AGT protein alternative form results in decreased expression of TJP1 protein] (PMID 34486189)
- the compound inhibits the reaction [AGT protein alternative form results in increased cleavage of CASP3 protein] (PMID 34486189)
- the compound inhibits the reaction [AGT protein alternative form results in increased cleavage of CASP8 protein] (PMID 34486189)
- the compound inhibits the reaction [AGT protein alternative form results in increased cleavage of CASP9 protein] (PMID 34486189)
- the compound inhibits the reaction [AGT protein alternative form results in increased expression of BAX protein] (PMID 34486189)
- the compound inhibits the reaction [AGT protein alternative form results in increased expression of CAV1 protein] (PMID 34486189)
- the compound inhibits the reaction [AGT protein alternative form results in increased expression of CYBB protein] (PMID 34486189)
- the compound inhibits the reaction [AGT protein alternative form results in increased expression of NOX4 protein] (PMID 34486189)
- the compound inhibits the reaction [AGT protein alternative form results in increased expression of PTGS2 protein] (PMID 34486189)
- the compound inhibits the reaction [TNFSF11 protein results in increased phosphorylation of BTK protein] (PMID 26308264)
- the compound inhibits the reaction [TNFSF11 protein results in increased expression of CALCR mRNA] (PMID 26308264, 35948905)
- the compound inhibits the reaction [TNFSF11 protein results in increased expression of CTSK mRNA] (PMID 26308264, 35948905)
- the compound inhibits the reaction [TNFSF11 protein results in increased expression of DCSTAMP mRNA] (PMID 26308264)
- the compound inhibits the reaction [TNFSF11 protein results in increased expression of FOS mRNA] (PMID 26308264)
- the compound inhibits the reaction [TNFSF11 protein results in increased expression of FOS protein] (PMID 26308264, 28106392, 35948905)
- the compound affects the expression of and affects the secretion of GDNF protein (PMID 22192054)
- the compound inhibits the reaction [TNFSF11 protein results in increased expression of ITGB3 mRNA] (PMID 26308264)
- the compound inhibits the reaction [TNFSF11 protein results in increased phosphorylation of MAPK1 protein] (PMID 26308264)
- the compound inhibits the reaction [TNFSF11 protein results in increased phosphorylation of MAPK3 protein] (PMID 26308264)
- the compound inhibits the reaction [TNFSF11 protein results in increased phosphorylation of MAPK8 protein] (PMID 26308264)
- the compound inhibits the reaction [TNFSF11 protein results in increased expression of NFATC1 mRNA] (PMID 26308264)
- the compound inhibits the reaction [TNFSF11 protein results in increased expression of NFATC1 protein] (PMID 26308264, 28106392, 35948905)
- the compound inhibits the reaction [TNFSF11 protein results in increased expression of OSCAR mRNA] (PMID 26308264, 35948905)
- the compound inhibits the reaction [TNFSF11 protein results in increased phosphorylation of PLCG2 protein] (PMID 26308264)
- the compound inhibits the reaction [1-Methyl-4-phenylpyridinium results in decreased activity of SLC6A3 protein] (PMID 22192054)
- the compound inhibits the reaction [TNFSF11 protein results in increased phosphorylation of SYK protein] (PMID 26308264)

Effects on cell and tissue processes:
- the compound inhibits the reaction [TNFSF11 protein results in increased actin filament organization], in Bone Marrow Cells, Macrophages (PMID 26308264)
- the compound inhibits the reaction [Lipopolysaccharides results in increased bone resorption], in Femur (PMID 26308264)
- the compound inhibits the reaction [TNFSF11 protein results in increased bone resorption], in Bone and Bones, Osteoclasts (PMID 35948905)
- the compound inhibits the reaction [TNFSF11 protein results in increased bone resorption], in Bone Marrow Cells, Macrophages (PMID 26308264)
- the compound inhibits the reaction [Lipopolysaccharides results in decreased bone trabecula formation], in Femur (PMID 26308264)
- the compound inhibits the reaction [AGT protein alternative form results in increased caveolin-mediated endocytosis], in Blood-Brain Barrier, Endothelial Cells, Cell Line (PMID 34486189)
- the compound inhibits the reaction [AGT protein alternative form results in decreased maintenance of blood-brain barrier], in Blood-Brain Barrier, Endothelial Cells, Cell Line (PMID 34486189)
- the compound inhibits the reaction [TNFSF11 protein results in increased mitotic contractile ring actin filament bundle assembly], in Bone Marrow Cells, Macrophages (PMID 26308264)
- the compound inhibits the reaction [1-Methyl-4-phenylpyridinium results in increased neuron death], in Pars Compacta, Neurons (PMID 22192054)
- the compound inhibits the reaction [TNFSF11 protein results in increased osteoclast differentiation], in Bone and Bones, Bone Marrow Cells, Cells, Cultured (PMID 35948905)
- the compound results in increased positive regulation of alkaline phosphatase activity, in Osteoblasts, Cell Line (PMID 28106392)
- the compound inhibits the reaction [AGT protein alternative form results in increased positive regulation of apoptotic process], in Blood-Brain Barrier, Endothelial Cells, Cell Line (PMID 34486189)
- the compound results in increased positive regulation of bone mineralization, in Osteoblasts, Cell Line (PMID 28106392)
- the compound results in increased positive regulation of bone mineralization, in Femur (PMID 28106392)
- the compound results in increased positive regulation of bone trabecula formation, in Femur (PMID 28106392)
- the compound results in increased positive regulation of osteoblast differentiation, in Osteoblasts, Cell Line (PMID 28106392)
- the compound results in increased positive regulation of osteoblast proliferation, in Osteoblasts, Cell Line (PMID 28106392)
- the compound inhibits the reaction [Lipopolysaccharides results in increased positive regulation of osteoclast differentiation], in Femur (PMID 26308264)
- the compound inhibits the reaction [TNFSF11 protein results in increased positive regulation of osteoclast differentiation], in Bone Marrow Cells, Cells, Cultured (PMID 28106392)
- the compound inhibits the reaction [TNFSF11 protein results in increased positive regulation of osteoclast differentiation], in Bone Marrow Cells, Macrophages (PMID 26308264)
- the compound inhibits the reaction [[AGT protein alternative form results in increased positive regulation of reactive oxygen species biosynthetic process] which results in increased abundance of Reactive Oxygen Species], in Blood-Brain Barrier, Endothelial Cells, Cell Line (PMID 34486189)
- the compound inhibits the reaction [TNFSF11 protein affects regulation of cytosolic calcium ion concentration], in Bone Marrow Cells, Macrophages (PMID 26308264)

Compound: harpagoside (MeSH C033249)
